Gene cluster studied by experiment.
Organism: Chitinophaga pinensis
Genome: NC_013132.1 , 7999112-8012270
Loci: Cpin_6364-Cpin_6369
Evidence: mass spectrometry, high performance anion exchange chromatography
PMID: 28069559

Genes in order:

CPIN_RS31475, 1-870 (-): hypothetical protein
CPIN_RS31480, 908-2647 (-): CAZyme, GH51_5
CPIN_RS31485, 2723-3982 (-): hypothetical protein
CPIN_RS31490, 3999-5642 (-): RagB/SusD family nutrient uptake outer membrane protein
CPIN_RS31495, 5663-8860 (-): transporter, TC 1.B.14.6.1
CPIN_RS31500, 9059-13159 (-): transcription factor, HTH_AraC,HTH_AraC,DBD-SUPERFAMILY + 0036286,DBD-SUPERFAMILY + 0035607,DBD-SUPERFAMILY + 0035607

Together, these records describe glucomannan degradation locus of Chitinophaga pinensis (PUL0437).